Kinetic measurements of one enzymatic reaction
Homo sapiens: Ca2+-transporting ATPase (EC 7.2.2.10), ATP2C1 (P98194). Source: An N-terminal Ca2+-binding motif regulates the secretory pathway Ca2+/Mn2+-transport ATPase SPCA1 (PMID 30923126).
  - forward direction; activated by Ca2+; recombinant; 4 °C; concentration(ATP) 5e-06 M, Hill coefficient(Ca2+) 1.14 ± 0.27, S_half(Ca2+) 6.85e-05 ± 1.04e-05 M, concentration(Ca2+) 0 to 0.001 M, S_half(Ca2+) 7.9e-06 ± 1e-07 M, Hill coefficient(Ca2+) 0.95 ± 0.03, concentration(unknown compound) 5e-07 g, Hill coefficient(Ca2+) 0.63 ± 0.05, S_half(Ca2+) 0.000294 ± 5.1e-05 M
Homo sapiens: P-type Mn2+ transporter (EC 7.2.2.22), ATP2C1 (P98194). Source: An N-terminal Ca2+-binding motif regulates the secretory pathway Ca2+/Mn2+-transport ATPase SPCA1 (PMID 30923126).
  - forward direction; activated by Mn2+; recombinant; 4 °C; S_half(Mn2+) 4.3e-07 ± 3e-08 M, Hill coefficient(Mn2+) 0.004 ± 0.001, Hill coefficient(Mn2+) 1.89 ± 0.32, concentration(unknown compound) 5e-07 g, S_half(Mn2+) 0.0001032 ± 5.24e-05 M, concentration(ATP) 5e-06 M, concentration(Mn2+) 0 to 0.001 M
  - forward direction; activated by Ca2+; recombinant; 4 °C; Km(Ca2+) 0.000285 M, concentration(Ca2+) 0 to 0.001 M, Km(Ca2+) 7.9e-06 ± 1e-07 M, concentration(ATP) 5e-06 M, concentration(unknown compound) 5e-07 g
  - forward direction; activated by Ca2+
  - forward direction; activated by Mn2+; recombinant; 4 °C; concentration(unknown compound) 5e-07 g, Km(Mn2+) 4.3e-07 ± 3e-08 M, concentration(ATP) 5e-06 M, concentration(Mn2+) 0 to 0.001 M, Km(Mn2+) 0.000242 M
  - forward direction; activated by Mn2+

Reaction: ATP + SPCA1a <-> ADP + phosphorylated SPCA1a (SABIO-RK)